Ortholog: bone morphogenetic protein 2
KEGG ortholog K21283
Symbol: BMP2

[Pathways]
- Cytokine-cytokine receptor interaction (map04060)
- TGF-beta signaling pathway (map04350)
- Hippo signaling pathway (map04390)
- Pathways in cancer (map05200)
- Basal cell carcinoma (map05217)

[Diseases]
- Brachydactyly (H00482)
- Syndromic disorder with short stature (H02481)

[Functional classification]
- KEGG Orthology (KO) > Brite Hierarchies > Protein families: signaling and cellular processes > Cytokines and neuropeptides
- KEGG Orthology (KO) > Brite Hierarchies > Protein families: signaling and cellular processes > Glycosaminoglycan binding proteins
- Cytokines and neuropeptides > Cytokines > Transforming growth factors (RSTK binding)
- Glycosaminoglycan binding proteins > Heparan sulfate / Heparin > Morphogens

[Genes in model organisms]
- Homo sapiens (human): BMP2
- Mus musculus (house mouse): Bmp2
- Rattus norvegicus (rat): Bmp2
- Danio rerio (zebrafish): bmp16, LOC137496783, admp, bmp2a, bmp2b

[Cross-references]
- GO: 0070700

[References]
- Wozney JM et al. Novel regulators of bone formation: molecular clones and activities. Science 242:1528-34 (1988) PMID:3201241
